DUSP3
Type: protein
Organism: Homo sapiens
Identifier: P51452
Protein name: Dual specificity protein phosphatase 3

Curated causal relations that act on it:
VRK3 (Serine/threonine-protein kinase VRK3) up-regulates the activity of DUSP3 by binding.
  Evidence (PMID 27346674): Vaccinia-related kinase 3 (VRK3), a member of the VRK family, is widely expressed in human tissues and increases VHR phosphatase activity through a direct binding

SYK (Tyrosine-protein kinase SYK) up-regulates the activity of DUSP3 by phosphorylation at Tyr138 (SPTLVIAyLMMRQKM).
  Evidence (PMID 12447358; Chlorocebus aethiops, COS-1 cell): ZAP-70 and Syk also tyrosine-phosphorylated VHR in COS-1 cells (Fig. 2d), whereas other kinases (Csk, Lck, Fyn, Jak2, Bcr-Abl and Itk) had little effect. Finally, recombinant ZAP-70 readily phosphorylated VHR in vitro (Fig. 2f).

TYK2 (Non-receptor tyrosine-protein kinase TYK2) up-regulates DUSP3 by phosphorylation at Tyr138 (SPTLVIAyLMMRQKM).
  Evidence (PMID 17785772; Homo sapiens): Phosphorylation of vhr at tyr(138) was required for its phosphatase activity toward stat5. In addition, the src homology 2 domain of stat5 was required for the effective dephosphorylation of stat5 by vhr. The tyrosine kinase tyk2, which mediates the phosphorylation of stat5, was also responsible for the phosphorylation of vhr at tyr(138).

ZAP70 (Tyrosine-protein kinase ZAP-70) up-regulates the activity of DUSP3 by phosphorylation at Tyr138 (SPTLVIAyLMMRQKM).
  Evidence (PMID 12447358; Chlorocebus aethiops, COS-1 cell): ZAP-70 and Syk also tyrosine-phosphorylated VHR in COS-1 cells (Fig. 2d), whereas other kinases (Csk, Lck, Fyn, Jak2, Bcr-Abl and Itk) had little effect. Finally, recombinant ZAP-70 readily phosphorylated VHR in vitro (Fig. 2f).

ZAP70 (Tyrosine-protein kinase ZAP-70) up-regulates DUSP3 by phosphorylation at Tyr138 (SPTLVIAyLMMRQKM).
  Evidence (PMID 12447358; Homo sapiens): We report here that vhr, a vaccinia virus vh1-related dual-specific protein phosphatase that inactivates the mitogen-activated kinases erk2 and jnk, is phosphorylated at y138 by zap-70. Tyr138 phosphorylation was required for vhr to inhibit the erk2-elk-1 pathway